RHEA:21020: chorismate synthase (part 1 of 3)

Enzyme classification: EC 4.2.3.5, chorismate synthase
Equation: 5-O-(1-carboxyvinyl)-3-phosphoshikimate = chorismate + phosphate
Left side:
- 5-O-(1-carboxyvinyl)-3-phosphoshikimate [5-O-(1-carboxylatovinyl)-3-phosphonatoshikimate]: CHEBI:57701; formula C10H9O10P, charge -4; SMILES C=C(O[C@@H]1CC(C(=O)[O-])=C[C@@H](OP(=O)([O-])[O-])[C@H]1O)C(=O)[O-]
Right side:
- chorismate [chorismate(2−)]: CHEBI:29748; formula C10H8O6, charge -2; SMILES C=C(O[C@@H]1C=C(C(=O)[O-])C=C[C@H]1O)C(=O)[O-]
- phosphate [hydrogenphosphate]: CHEBI:43474; formula HO4P, charge -2; SMILES O=P([O-])([O-])O
Reaction SMILES (left to right): C=C(O[C@@H]1CC(C(=O)[O-])=C[C@@H](OP(=O)([O-])[O-])[C@H]1O)C(=O)[O-]>>C=C(O[C@@H]1C=C(C(=O)[O-])C=C[C@H]1O)C(=O)[O-].O=P([O-])([O-])O
Status: approved, chemically balanced.
Gene Ontology function: GO:0004107 chorismate synthase activity
Cross-references: EcoCyc CHORISMATE-SYNTHASE-RXN; MetaCyc CHORISMATE-SYNTHASE-RXN; KEGG R01714

Enzymes curated in Swiss-Prot (717 proteins, 710 organisms):
- Escherichia coli (strain K12): aroC, Chorismate synthase (P12008; experimental; PMID:10956653, PMID:11034781, PMID:7848266, PMID:7978236, PMID:8703965)
- Neurospora crassa (strain ATCC 24698 / 74-OR23-1A / CBS 708.71 / DSM 1257 / FGSC 987): aro-2, Chorismate synthase aro-2 (Q12640; physiological direction left-to-right; experimental; PMID:11034781, PMID:11526120, PMID:14668332, PMID:17326665, PMID:18279385, PMID:4146266, PMID:4155270, PMID:7819217, PMID:7947820, PMID:8971708)
- Plasmodium falciparum (isolate 3D7): CS, Chorismate synthase (C6KT66; physiological direction left-to-right; experimental; PMID:11298276, PMID:31381947)
- Plasmodium vivax (strain Salvador I): CS, Chorismate synthase (A5K264; physiological direction left-to-right; experimental; PMID:31381947)
- Saccharomyces cerevisiae (strain ATCC 204508 / S288c) (Baker's yeast): ARO2, Chorismate synthase ARO2 (P28777; physiological direction left-to-right; experimental; PMID:8971708)
- Staphylococcus aureus: aroC, Chorismate synthase (Q59803; experimental; PMID:8885411)
- Acaryochloris marina (strain MBIC 11017): aroC, Chorismate synthase (B0C2W2; by sequence model)
- Acetivibrio thermocellus (strain ATCC 27405 / DSM 1237 / JCM 9322 / NBRC 103400 / NCIMB 10682 / NRRL B-4536 / VPI 7372) (Clostridium thermocellum): aroC, Chorismate synthase (A3DDD8; by sequence model)
- Acetoanaerobium sticklandii (strain ATCC 12662 / DSM 519 / JCM 1433 / CCUG 9281 / NCIMB 10654 / HF) (Clostridium sticklandii): aroC, Chorismate synthase (E3PV41; by sequence model)
- Acidiphilium cryptum (strain JF-5): aroC, Chorismate synthase (A5FY49; by sequence model)
- Acidithiobacillus ferrooxidans (strain ATCC 23270 / DSM 14882 / CIP 104768 / NCIMB 8455) (Ferrobacillus ferrooxidans (strain ATCC 23270)): aroC, Chorismate synthase (B7JC67; by sequence model)
- Acidithiobacillus ferrooxidans (strain ATCC 53993 / BNL-5-31) (Leptospirillum ferrooxidans (ATCC 53993)): aroC, Chorismate synthase (B5EJT1; by sequence model)
- Acidobacterium capsulatum (strain ATCC 51196 / DSM 11244 / BCRC 80197 / JCM 7670 / NBRC 15755 / NCIMB 13165 / 161): aroC, Chorismate synthase (C1F540; by sequence model)
- Acidothermus cellulolyticus (strain ATCC 43068 / DSM 8971 / 11B): aroC, Chorismate synthase (A0LUH1; by sequence model)
- Acidovorax ebreus (strain TPSY) (Diaphorobacter sp. (strain TPSY)): aroC, Chorismate synthase (B9MAD0; by sequence model)
- Acidovorax sp. (strain JS42): aroC, Chorismate synthase (A1W6H4; by sequence model)
- Acinetobacter baumannii (strain AB0057): aroC, Chorismate synthase (B7I5W6; by sequence model)
- Acinetobacter baumannii (strain AB307-0294): aroC, Chorismate synthase (B7H3A6; by sequence model)
- Acinetobacter baumannii (strain ACICU): aroC, Chorismate synthase (B2I0B7; by sequence model)
- Acinetobacter baumannii (strain ATCC 17978 / DSM 105126 / CIP 53.77 / LMG 1025 / NCDC KC755 / 5377): aroC, Chorismate synthase (A3M5C7; by sequence model)
- Acinetobacter baumannii (strain AYE): aroC, Chorismate synthase (B0VDX7; by sequence model)
- Acinetobacter baumannii (strain SDF): aroC, Chorismate synthase (B0VPN2; by sequence model)
- Acinetobacter baylyi (strain ATCC 33305 / BD413 / ADP1): aroC, Chorismate synthase (Q6FAR2; by sequence model)
- Actinobacillus pleuropneumoniae serotype 3 (strain JL03): aroC, Chorismate synthase (B0BP27; by sequence model)
- Actinobacillus pleuropneumoniae serotype 5b (strain L20): aroC, Chorismate synthase (A3N0B0; by sequence model)
- Actinobacillus pleuropneumoniae serotype 7 (strain AP76): aroC, Chorismate synthase (B3GXI4; by sequence model)
- Actinobacillus succinogenes (strain ATCC 55618 / DSM 22257 / CCUG 43843 / 130Z): aroC, Chorismate synthase (A6VMY7; by sequence model)
- Aeromonas hydrophila subsp. hydrophila (strain ATCC 7966 / DSM 30187 / BCRC 13018 / CCUG 14551 / JCM 1027 / KCTC 2358 / NCIMB 9240 / NCTC 8049): aroC, Chorismate synthase (A0KKS7; by sequence model)
- Aeromonas salmonicida (strain A449): aroC, Chorismate synthase (A4SM83; by sequence model)
- Aeropyrum pernix (strain ATCC 700893 / DSM 11879 / JCM 9820 / NBRC 100138 / K1): aroC, Chorismate synthase (Q9YEL4; by sequence model)
- Afipia carboxidovorans (strain ATCC 49405 / DSM 1227 / KCTC 32145 / OM5) (Oligotropha carboxidovorans): aroC, Chorismate synthase (B6JFJ0; by sequence model)
- Agathobacter rectalis (strain ATCC 33656 / DSM 3377 / JCM 17463 / KCTC 5835 / VPI 0990) (Eubacterium rectale): aroC, Chorismate synthase (C4ZAX1; by sequence model)
- Agrobacterium fabrum (strain C58 / ATCC 33970) (Agrobacterium tumefaciens (strain C58)): aroC, Chorismate synthase (Q7D0R6; by sequence model)
- Akkermansia muciniphila (strain ATCC BAA-835 / DSM 22959 / JCM 33894 / BCRC 81048 / CCUG 64013 / CIP 107961 / Muc): aroC, Chorismate synthase (B2UNJ5; by sequence model)
- Albidiferax ferrireducens (strain ATCC BAA-621 / DSM 15236 / T118) (Rhodoferax ferrireducens): aroC, Chorismate synthase (Q21TN3; by sequence model)
- Alcanivorax borkumensis (strain ATCC 700651 / DSM 11573 / NCIMB 13689 / SK2): aroC, Chorismate synthase (Q0VPH7; by sequence model)
- Aliarcobacter butzleri (strain RM4018) (Arcobacter butzleri): aroC, Chorismate synthase (A8EV89; by sequence model)
- Aliivibrio fischeri (strain ATCC 700601 / ES114) (Vibrio fischeri): aroC, Chorismate synthase (Q5E3U6; by sequence model)
- Aliivibrio fischeri (strain MJ11) (Vibrio fischeri): aroC, Chorismate synthase (B5FGA8; by sequence model)
- Alkalilimnicola ehrlichii (strain ATCC BAA-1101 / DSM 17681 / MLHE-1): aroC, Chorismate synthase (Q0A9B2; by sequence model)
- Alkaliphilus metalliredigens (strain QYMF): aroC, Chorismate synthase (A6TL06; by sequence model)
- Alkaliphilus oremlandii (strain OhILAs) (Clostridium oremlandii (strain OhILAs)): aroC, Chorismate synthase (A8MH14; by sequence model)
- Alteromonas mediterranea (strain DSM 17117 / CIP 110805 / LMG 28347 / Deep ecotype): aroC, Chorismate synthase (B4RU03; by sequence model)
- Anaeromyxobacter dehalogenans (strain 2CP-C): aroC, Chorismate synthase (Q2IMD4; by sequence model)
- Anaeromyxobacter dehalogenans (strain ATCC BAA-258 / DSM 21875 / 2CP-1): aroC, Chorismate synthase (B8J8W9; by sequence model)
- Anaeromyxobacter sp. (strain Fw109-5): aroC, Chorismate synthase (A7H6S8; by sequence model)
- Anaeromyxobacter sp. (strain K): aroC, Chorismate synthase (B4ULJ3; by sequence model)
- Aquifex aeolicus (strain VF5): aroC, Chorismate synthase (O66493; by sequence model)
- Arabidopsis thaliana (Mouse-ear cress): EMB1144, Chorismate synthase, chloroplastic (P57720)
- Archaeoglobus fulgidus (strain ATCC 49558 / DSM 4304 / JCM 9628 / NBRC 100126 / VC-16): aroC, Chorismate synthase (O29587; by sequence model)
- Aromatoleum aromaticum (strain DSM 19018 / LMG 30748 / EbN1) (Azoarcus sp. (strain EbN1)): aroC, Chorismate synthase (Q5P1K1; by sequence model)
- Arthrobacter sp. (strain FB24): aroC, Chorismate synthase (A0JX84; by sequence model)
- Azoarcus olearius: aroC, Chorismate synthase (A1K498; by sequence model)
- Azobacteroides pseudotrichonymphae genomovar. CFP2: aroC, Chorismate synthase (B6YRU6; by sequence model)
- Azorhizobium caulinodans (strain ATCC 43989 / DSM 5975 / JCM 20966 / LMG 6465 / NBRC 14845 / NCIMB 13405 / ORS 571): aroC, Chorismate synthase (A8I4M5; by sequence model)
- Bacillus anthracis: aroC1, Chorismate synthase 1 (Q81P61; by sequence model); aroC2, Chorismate synthase 2 (Q81SV7; by sequence model)
- Bacillus cereus (strain ATCC 10987 / NRS 248): aroC2, Chorismate synthase 2 (Q736A4; by sequence model); aroC1, Chorismate synthase 1 (Q73AX9; by sequence model)
- Bacillus cereus (strain ATCC 14579 / DSM 31 / CCUG 7414 / JCM 2152 / NBRC 15305 / NCIMB 9373 / NCTC 2599 / NRRL B-3711): aroC2, Chorismate synthase 2 (Q81C42; by sequence model); aroC1, Chorismate synthase 1 (Q81FQ3; by sequence model)
- Bacillus cereus (strain ZK / E33L): aroC2, Chorismate synthase 2 (Q63A04; by sequence model); aroC1, Chorismate synthase 1 (Q63DL6; by sequence model)
- Bacillus cytotoxicus (strain DSM 22905 / CIP 110041 / 391-98 / NVH 391-98): aroC, Chorismate synthase (A7GN53; by sequence model)
- Bacillus licheniformis (strain ATCC 14580 / DSM 13 / JCM 2505 / CCUG 7422 / NBRC 12200 / NCIMB 9375 / NCTC 10341 / NRRL NRS-1264 / Gibson 46): aroC, Chorismate synthase (Q65I28; by sequence model)
- Bacillus pumilus (strain SAFR-032): aroC, Chorismate synthase (A8FEK5; by sequence model)
- Bacillus subtilis (strain 168): aroC, Chorismate synthase (P31104; by sequence model)
- Bacillus thuringiensis (strain Al Hakam): aroC1, Chorismate synthase 1 (A0RBX0; by sequence model); aroC2, Chorismate synthase 2 (A0RFD4; by sequence model)
- Bacillus thuringiensis subsp. konkukian (strain 97-27): aroC2, Chorismate synthase 2 (Q6HHF5; by sequence model); aroC1, Chorismate synthase 1 (Q6HL39; by sequence model)
- Bacillus velezensis (strain DSM 23117 / BGSC 10A6 / LMG 26770 / FZB42) (Bacillus amyloliquefaciens subsp. plantarum): aroC, Chorismate synthase (A7Z623; by sequence model)
- Bacteroides fragilis (strain ATCC 25285 / DSM 2151 / CCUG 4856 / JCM 11019 / LMG 10263 / NCTC 9343 / Onslow / VPI 2553 / EN-2): aroC, Chorismate synthase (Q5L9G0; by sequence model)
- Bacteroides fragilis (strain YCH46): aroC, Chorismate synthase (Q64PP7; by sequence model)
- Bacteroides thetaiotaomicron (strain ATCC 29148 / DSM 2079 / JCM 5827 / CCUG 10774 / NCTC 10582 / VPI-5482 / E50): aroC, Chorismate synthase (Q8A602; by sequence model)
- Bartonella bacilliformis (strain ATCC 35685 / KC583 / Herrer 020/F12,63): aroC, Chorismate synthase (A1URW3; by sequence model)
- Bartonella henselae (strain ATCC 49882 / DSM 28221 / CCUG 30454 / Houston 1) (Rochalimaea henselae): aroC, Chorismate synthase (Q6G4D4; by sequence model)
- Bartonella quintana (strain Toulouse) (Rochalimaea quintana): aroC, Chorismate synthase (Q6G0D7; by sequence model)
- Bartonella tribocorum (strain DSM 28219 / CCUG 45778 / CIP 105476 / IBS 506): aroC, Chorismate synthase (A9IQN4; by sequence model)
- Baumannia cicadellinicola subsp. Homalodisca coagulata: aroC, Chorismate synthase (Q1LTA9; by sequence model)
- Bdellovibrio bacteriovorus (strain ATCC 15356 / DSM 50701 / NCIMB 9529 / HD100): aroC, Chorismate synthase (Q6MHP7; by sequence model)
- Beijerinckia indica subsp. indica (strain ATCC 9039 / DSM 1715 / NCIMB 8712): aroC, Chorismate synthase (B2IDQ8; by sequence model)
- Beutenbergia cavernae (strain ATCC BAA-8 / DSM 12333 / CCUG 43141 / JCM 11478 / NBRC 16432 / NCIMB 13614 / HKI 0122): aroC, Chorismate synthase (C5C5T3; by sequence model)
- Bifidobacterium adolescentis (strain ATCC 15703 / DSM 20083 / NCTC 11814 / E194a): aroC, Chorismate synthase (A1A1A2; by sequence model)
- Bifidobacterium animalis subsp. lactis (strain AD011): aroC, Chorismate synthase (B8DUQ4; by sequence model)
- Bifidobacterium longum (strain DJO10A): aroC, Chorismate synthase (B3DSD9; by sequence model)
- Bifidobacterium longum (strain NCC 2705): aroC, Chorismate synthase (Q8G5X3; by sequence model)
- Bifidobacterium longum subsp. infantis (strain ATCC 15697 / DSM 20088 / JCM 1222 / NCTC 11817 / S12): aroC, Chorismate synthase (B7GS97; by sequence model)
- Blochmanniella floridana: aroC, Chorismate synthase (Q7VRU6; by sequence model)
- Blochmanniella pennsylvanica (strain BPEN): aroC, Chorismate synthase (Q492G9; by sequence model)
- Bordetella avium (strain 197N): aroC, Chorismate synthase (Q2KYK7; by sequence model)
- Bordetella bronchiseptica (strain ATCC BAA-588 / NCTC 13252 / RB50) (Alcaligenes bronchisepticus): aroC, Chorismate synthase (Q7WKJ5; by sequence model)
- Bordetella parapertussis (strain 12822 / ATCC BAA-587 / NCTC 13253): aroC, Chorismate synthase (Q7W950; by sequence model)
- Bordetella pertussis (strain Tohama I / ATCC BAA-589 / NCTC 13251): aroC, Chorismate synthase (Q7VY92; by sequence model)
- Bordetella petrii (strain ATCC BAA-461 / DSM 12804 / CCUG 43448 / CIP 107267 / Se-1111R): aroC, Chorismate synthase (A9IT47; by sequence model)
- Bradyrhizobium diazoefficiens (strain JCM 10833 / BCRC 13528 / IAM 13628 / NBRC 14792 / USDA 110): aroC, Chorismate synthase (Q89RY1; by sequence model)
- Bradyrhizobium sp. (strain BTAi1 / ATCC BAA-1182): aroC, Chorismate synthase (A5EEP1; by sequence model)
- Bradyrhizobium sp. (strain ORS 278): aroC, Chorismate synthase (A4YQ28; by sequence model)
- Brevibacillus brevis (strain 47 / JCM 6285 / NBRC 100599): aroC, Chorismate synthase (C0ZCD8; by sequence model)
- Brucella abortus (strain 2308): aroC, Chorismate synthase (Q2YMF8; by sequence model)
- Brucella abortus (strain S19): aroC, Chorismate synthase (B2S9R7; by sequence model)
- Brucella abortus biovar 1 (strain 9-941): aroC, Chorismate synthase (Q57ET8; by sequence model)
- Brucella anthropi (strain ATCC 49188 / DSM 6882 / CCUG 24695 / JCM 21032 / LMG 3331 / NBRC 15819 / NCTC 12168 / Alc 37) (Ochrobactrum anthropi): aroC, Chorismate synthase (A6WWB6; by sequence model)
- Brucella canis (strain ATCC 23365 / NCTC 10854 / RM-666): aroC, Chorismate synthase (A9M8V2; by sequence model)
- Brucella melitensis biotype 1 (strain ATCC 23456 / CCUG 17765 / NCTC 10094 / 16M): aroC, Chorismate synthase (P63607; by sequence model)
- Brucella melitensis biotype 2 (strain ATCC 23457): aroC, Chorismate synthase (C0RHD5; by sequence model)
- Brucella ovis (strain ATCC 25840 / 63/290 / NCTC 10512): aroC, Chorismate synthase (A5VP02; by sequence model)
- Brucella suis (strain ATCC 23445 / NCTC 10510): aroC, Chorismate synthase (B0CKB2; by sequence model)
- Brucella suis biovar 1 (strain 1330): aroC, Chorismate synthase (P63608; by sequence model)
- Buchnera aphidicola subsp. Acyrthosiphon pisum (strain 5A): aroC, Chorismate synthase (B8D8P9; by sequence model)
- Buchnera aphidicola subsp. Acyrthosiphon pisum (strain APS) (Acyrthosiphon pisum symbiotic bacterium): aroC, Chorismate synthase (P57198; by sequence model)
- Buchnera aphidicola subsp. Acyrthosiphon pisum (strain Tuc7): aroC, Chorismate synthase (B8D703; by sequence model)
- Buchnera aphidicola subsp. Baizongia pistaciae (strain Bp): aroC, Chorismate synthase (Q89AX9; by sequence model)
- Buchnera aphidicola subsp. Cinara cedri (strain Cc): aroC, Chorismate synthase (Q058B0; by sequence model)
- Buchnera aphidicola subsp. Schizaphis graminum (strain Sg): aroC, Chorismate synthase (Q9ZHE9; by sequence model)
- Burkholderia ambifaria (strain ATCC BAA-244 / DSM 16087 / CCUG 44356 / LMG 19182 / AMMD) (Burkholderia cepacia (strain AMMD)): aroC, Chorismate synthase (Q0BG24; by sequence model)
- Burkholderia ambifaria (strain MC40-6): aroC, Chorismate synthase (B1YNZ5; by sequence model)
- Burkholderia cenocepacia (strain ATCC BAA-245 / DSM 16553 / LMG 16656 / NCTC 13227 / J2315 / CF5610) (Burkholderia cepacia (strain J2315)): aroC, Chorismate synthase (B4E7H2; by sequence model)
- Burkholderia cenocepacia (strain HI2424): aroC, Chorismate synthase (A0K6T5; by sequence model)
- Burkholderia lata (strain ATCC 17760 / DSM 23089 / LMG 22485 / NCIMB 9086 / R18194 / 383): aroC, Chorismate synthase (Q39H65; by sequence model)
- Burkholderia mallei (strain ATCC 23344): aroC, Chorismate synthase (Q62KU7; by sequence model)
- Burkholderia mallei (strain NCTC 10229): aroC, Chorismate synthase (A2S381; by sequence model)
- Burkholderia mallei (strain NCTC 10247): aroC, Chorismate synthase (A3MJ92; by sequence model)
- Burkholderia mallei (strain SAVP1): aroC, Chorismate synthase (A1V3K9; by sequence model)
- Burkholderia multivorans (strain ATCC 17616 / 249): aroC, Chorismate synthase (A9ABG9; by sequence model)
- Burkholderia orbicola (strain AU 1054): aroC, Chorismate synthase (Q1BWW8; by sequence model)
- Burkholderia orbicola (strain MC0-3): aroC, Chorismate synthase (B1K077; by sequence model)
- Burkholderia pseudomallei (strain 1106a): aroC, Chorismate synthase (A3NUG3; by sequence model)
- Burkholderia pseudomallei (strain 1710b): aroC, Chorismate synthase (Q3JT35; by sequence model)
- Burkholderia pseudomallei (strain 668): aroC, Chorismate synthase (A3N8Q9; by sequence model)
- Burkholderia pseudomallei (strain K96243): aroC, Chorismate synthase (Q63TK6; by sequence model)
- Burkholderia thailandensis (strain ATCC 700388 / DSM 13276 / CCUG 48851 / CIP 106301 / E264): aroC, Chorismate synthase (Q2SVC0; by sequence model)
- Burkholderia vietnamiensis (strain G4 / LMG 22486) (Burkholderia cepacia (strain R1808)): aroC, Chorismate synthase (A4JDS6; by sequence model)
- Caldanaerobacter subterraneus subsp. tengcongensis (strain DSM 15242 / JCM 11007 / NBRC 100824 / MB4) (Thermoanaerobacter tengcongensis): aroC, Chorismate synthase (Q8R9A6; by sequence model)
- Caldicellulosiruptor bescii (strain ATCC BAA-1888 / DSM 6725 / KCTC 15123 / Z-1320) (Anaerocellum thermophilum): aroC, Chorismate synthase (B9MRS5; by sequence model)
- Caldicellulosiruptor saccharolyticus (strain ATCC 43494 / DSM 8903 / Tp8T 6331): aroC, Chorismate synthase (A4XKJ4; by sequence model)
- Caldivirga maquilingensis (strain ATCC 700844 / DSM 13496 / JCM 10307 / IC-167): aroC, Chorismate synthase (A8MC69; by sequence model)
- Campylobacter concisus (strain 13826): aroC, Chorismate synthase (A8Z6F5; by sequence model)
- Campylobacter curvus (strain 525.92): aroC, Chorismate synthase (A7H187; by sequence model)
- Campylobacter fetus subsp. fetus (strain 82-40): aroC, Chorismate synthase (A0RRM6; by sequence model)
- Campylobacter hominis (strain ATCC BAA-381 / DSM 21671 / CCUG 45161 / LMG 19568 / NCTC 13146 / CH001A): aroC, Chorismate synthase (A7HZN6; by sequence model)
- Campylobacter jejuni (strain RM1221): aroC, Chorismate synthase (Q5HSF9; by sequence model)
- Campylobacter jejuni subsp. doylei (strain ATCC BAA-1458 / RM4099 / 269.97): aroC, Chorismate synthase (A7H5Y1; by sequence model)
- Campylobacter jejuni subsp. jejuni serotype O:2 (strain ATCC 700819 / NCTC 11168): aroC, Chorismate synthase (Q9PM41; by sequence model)
- Campylobacter jejuni subsp. jejuni serotype O:23/36 (strain 81-176): aroC, Chorismate synthase (A1W1N6; by sequence model)
- Campylobacter jejuni subsp. jejuni serotype O:6 (strain 81116 / NCTC 11828): aroC, Chorismate synthase (A8FNU6; by sequence model)
- Campylobacter lari (strain RM2100 / D67 / ATCC BAA-1060): aroC, Chorismate synthase (B9KE09; by sequence model)
- Capnoides sempervirens (Rock-harlequin) (Corydalis sempervirens): Chorismate synthase, chloroplastic (P27793)
- Carboxydothermus hydrogenoformans (strain ATCC BAA-161 / DSM 6008 / Z-2901): aroC, Chorismate synthase (Q3AEF4; by sequence model)
- Carsonella ruddii (strain PV): aroC, Chorismate synthase (Q05FR1)
- Caulobacter vibrioides (strain ATCC 19089 / CIP 103742 / CB 15) (Caulobacter crescentus): aroC, Chorismate synthase (Q9A3P8; by sequence model)
- Caulobacter vibrioides (strain NA1000 / CB15N) (Caulobacter crescentus): aroC, Chorismate synthase (B8H3W7; by sequence model)
- Cellvibrio japonicus (strain Ueda107) (Pseudomonas fluorescens subsp. cellulosa): aroC, Chorismate synthase (B3PHF4; by sequence model)
- Cereibacter sphaeroides (strain ATCC 17023 / DSM 158 / JCM 6121 / CCUG 31486 / LMG 2827 / NBRC 12203 / NCIMB 8253 / ATH 2.4.1.) (Rhodobacter sphaeroides): aroC, Chorismate synthase (Q3IY15; by sequence model)
- Cereibacter sphaeroides (strain ATCC 17025 / ATH 2.4.3) (Rhodobacter sphaeroides): aroC, Chorismate synthase (A4WWC0; by sequence model)
- Cereibacter sphaeroides (strain ATCC 17029 / ATH 2.4.9) (Rhodobacter sphaeroides): aroC, Chorismate synthase (A3PFR1; by sequence model)
- Cereibacter sphaeroides (strain KD131 / KCTC 12085) (Rhodobacter sphaeroides): aroC, Chorismate synthase (B9KQP8; by sequence model)
- Chelativorans sp. (strain BNC1): aroC, Chorismate synthase (Q11KE5; by sequence model)
- Chitinophaga pinensis (strain ATCC 43595 / DSM 2588 / LMG 13176 / NBRC 15968 / NCIMB 11800 / UQM 2034): aroC, Chorismate synthase (C7PC56; by sequence model)
- Chlamydia abortus (strain DSM 27085 / S26/3) (Chlamydophila abortus): aroC, Chorismate synthase (Q5L5F2; by sequence model)
- Chlamydia caviae (strain ATCC VR-813 / DSM 19441 / 03DC25 / GPIC) (Chlamydophila caviae): aroC, Chorismate synthase (Q822F8; by sequence model)
- Chlamydia felis (strain Fe/C-56) (Chlamydophila felis): aroC, Chorismate synthase (Q255H5; by sequence model)
- Chlamydia muridarum (strain MoPn / Nigg): aroC, Chorismate synthase (Q9PK26; by sequence model)
- Chlamydia pneumoniae (Chlamydophila pneumoniae): aroC, Chorismate synthase (Q9Z6M2; by sequence model)
- Chlamydia trachomatis serovar A (strain ATCC VR-571B / DSM 19440 / HAR-13): aroC, Chorismate synthase (Q3KLY8; by sequence model)
- Chlamydia trachomatis serovar D (strain ATCC VR-885 / DSM 19411 / UW-3/Cx): aroC, Chorismate synthase (O84373; by sequence model)
- Chlamydia trachomatis serovar L2 (strain ATCC VR-902B / DSM 19102 / 434/Bu): aroC, Chorismate synthase (B0B7T7; by sequence model)
- Chlamydia trachomatis serovar L2b (strain UCH-1/proctitis): aroC, Chorismate synthase (B0BC02; by sequence model)
- Chlorobaculum parvum (strain DSM 263 / NCIMB 8327) (Chlorobium vibrioforme subsp. thiosulfatophilum): aroC, Chorismate synthase (B3QMJ7; by sequence model)
- Chlorobaculum tepidum (strain ATCC 49652 / DSM 12025 / NBRC 103806 / TLS) (Chlorobium tepidum): aroC, Chorismate synthase (Q8KCI9; by sequence model)
- Chlorobium chlorochromatii (strain CaD3): aroC, Chorismate synthase (Q3AQF1; by sequence model)
- Chlorobium limicola (strain DSM 245 / NBRC 103803 / 6330): aroC, Chorismate synthase (B3EID0; by sequence model)
- Chlorobium luteolum (strain DSM 273 / BCRC 81028 / 2530) (Pelodictyon luteolum): aroC, Chorismate synthase (Q3B2Y6; by sequence model)
- Chlorobium phaeobacteroides (strain BS1): aroC, Chorismate synthase (B3EPI9; by sequence model)
- Chlorobium phaeobacteroides (strain DSM 266 / SMG 266 / 2430): aroC, Chorismate synthase (A1BHE5; by sequence model)
- Chlorobium phaeovibrioides (strain DSM 265 / 1930) (Prosthecochloris vibrioformis (strain DSM 265)): aroC, Chorismate synthase (A4SFK6; by sequence model)
- Chloroflexus aggregans (strain MD-66 / DSM 9485): aroC, Chorismate synthase (B8GB37; by sequence model)
- Chloroflexus aurantiacus (strain ATCC 29364 / DSM 637 / Y-400-fl): aroC, Chorismate synthase (B9LK59; by sequence model)
- Chloroflexus aurantiacus (strain ATCC 29366 / DSM 635 / J-10-fl): aroC, Chorismate synthase (A9WI34; by sequence model)
- Chloroherpeton thalassium (strain ATCC 35110 / GB-78): aroC, Chorismate synthase (B3QWJ0; by sequence model)
- Christiangramia forsetii (strain DSM 17595 / CGMCC 1.15422 / KT0803) (Gramella forsetii): aroC, Chorismate synthase (A0M1V5; by sequence model)
- Chromobacterium violaceum (strain ATCC 12472 / DSM 30191 / JCM 1249 / CCUG 213 / NBRC 12614 / NCIMB 9131 / NCTC 9757 / MK): aroC, Chorismate synthase (Q7NYT5; by sequence model)
- Chromohalobacter israelensis (strain ATCC BAA-138 / DSM 3043 / CIP 106854 / NCIMB 13768 / 1H11) (Chromohalobacter salexigens): aroC, Chorismate synthase (Q1QUP5; by sequence model)
- Citrobacter koseri (strain ATCC BAA-895 / CDC 4225-83 / SGSC4696): aroC, Chorismate synthase (A8ADP9; by sequence model)
- Clavibacter michiganensis subsp. michiganensis (strain NCPPB 382): aroC, Chorismate synthase (A5CRZ1; by sequence model)
- Clostridium tetani (strain Massachusetts / E88): aroC, Chorismate synthase (Q892J3; by sequence model)
- Colwellia psychrerythraea (strain 34H / ATCC BAA-681) (Vibrio psychroerythus): aroC, Chorismate synthase (Q47ZC3; by sequence model)
- Corynebacterium aurimucosum (strain ATCC 700975 / DSM 44827 / CIP 107346 / CN-1) (Corynebacterium nigricans): aroC, Chorismate synthase (C3PGM7; by sequence model)
- Corynebacterium diphtheriae (strain ATCC 700971 / NCTC 13129 / Biotype gravis): aroC, Chorismate synthase (Q6NH02; by sequence model)
- Corynebacterium efficiens (strain DSM 44549 / YS-314 / AJ 12310 / JCM 11189 / NBRC 100395): aroC, Chorismate synthase (Q8FT29; by sequence model)
- Corynebacterium glutamicum (strain ATCC 13032 / DSM 20300 / JCM 1318 / BCRC 11384 / CCUG 27702 / LMG 3730 / NBRC 12168 / NCIMB 10025 / NRRL B-2784 / 534): aroC, Chorismate synthase (Q9X5D0; by sequence model)
- Corynebacterium glutamicum (strain R): aroC, Chorismate synthase (A4QEJ8; by sequence model)
- Corynebacterium jeikeium (strain K411): aroC, Chorismate synthase (Q4JVG0; by sequence model)
- Coxiella burnetii (strain RSA 493 / Nine Mile phase I): aroC, Chorismate synthase (Q83D67; by sequence model)
- Crocosphaera subtropica (strain ATCC 51142 / BH68) (Cyanothece sp. (strain ATCC 51142)): aroC, Chorismate synthase (B1WRV7; by sequence model)
- Cronobacter sakazakii (strain ATCC BAA-894) (Enterobacter sakazakii): aroC, Chorismate synthase (A7MH70; by sequence model)
- Cupriavidus metallidurans (strain ATCC 43123 / DSM 2839 / NBRC 102507 / CH34) (Ralstonia metallidurans): aroC, Chorismate synthase (Q1LPA2; by sequence model)
- Cupriavidus necator (strain ATCC 17699 / DSM 428 / KCTC 22496 / NCIMB 10442 / H16 / Stanier 337) (Ralstonia eutropha): aroC, Chorismate synthase (Q0KC14; by sequence model)
- Cupriavidus pinatubonensis (strain JMP 134 / LMG 1197) (Cupriavidus necator (strain JMP 134)): aroC, Chorismate synthase (Q472Q5; by sequence model)
- Cutibacterium acnes (strain DSM 16379 / KPA171202) (Propionibacterium acnes): aroC, Chorismate synthase (Q6A8I4; by sequence model)
- Cyanothece sp. (strain PCC 7425 / ATCC 29141): aroC, Chorismate synthase (B8HNK4; by sequence model)
- Cytophaga hutchinsonii (strain ATCC 33406 / DSM 1761 / CIP 103989 / NBRC 15051 / NCIMB 9469 / D465): aroC, Chorismate synthase (Q11Y57; by sequence model)
- Dechloromonas aromatica (strain RCB): aroC, Chorismate synthase (Q47HR7; by sequence model)
- Dehalococcoides mccartyi (strain ATCC BAA-2100 / JCM 16839 / KCTC 5957 / BAV1): aroC, Chorismate synthase (A5FS06; by sequence model)
- Dehalococcoides mccartyi (strain ATCC BAA-2266 / KCTC 15142 / 195) (Dehalococcoides ethenogenes (strain 195)): aroC, Chorismate synthase (Q3Z993; by sequence model)
- Dehalococcoides mccartyi (strain CBDB1): aroC, Chorismate synthase (Q3ZZI6; by sequence model)
- Deinococcus geothermalis (strain DSM 11300 / CIP 105573 / AG-3a): aroC, Chorismate synthase (Q1IXK9; by sequence model)
- Deinococcus radiodurans (strain ATCC 13939 / DSM 20539 / JCM 16871 / CCUG 27074 / LMG 4051 / NBRC 15346 / NCIMB 9279 / VKM B-1422 / R1): aroC, Chorismate synthase (Q9RW94; by sequence model)
- Desulfatibacillum aliphaticivorans: aroC, Chorismate synthase (B8FFQ6; by sequence model)
- Desulfitobacterium hafniense (strain DSM 10664 / DCB-2): aroC, Chorismate synthase (B8FQ92; by sequence model)
- Desulfitobacterium hafniense (strain Y51): aroC, Chorismate synthase (Q24UW1; by sequence model)
- Desulforamulus reducens (strain ATCC BAA-1160 / DSM 100696 / MI-1) (Desulfotomaculum reducens): aroC, Chorismate synthase (A4J3A1; by sequence model)
- Desulforudis audaxviator (strain MP104C): aroC, Chorismate synthase (B1I3D5; by sequence model)
- Desulfosudis oleivorans (strain DSM 6200 / JCM 39069 / Hxd3) (Desulfococcus oleovorans): aroC, Chorismate synthase (A8ZT68; by sequence model)
- Desulfotalea psychrophila (strain LSv54 / DSM 12343): aroC, Chorismate synthase (Q6AIP3; by sequence model)
- Desulfovibrio desulfuricans (strain ATCC 27774 / DSM 6949 / MB): aroC, Chorismate synthase (B8J4Q3; by sequence model)
- Dichelobacter nodosus (strain VCS1703A): aroC, Chorismate synthase (A5EXT0; by sequence model)
- Dinoroseobacter shibae (strain DSM 16493 / NCIMB 14021 / DFL 12): aroC, Chorismate synthase (A8LMT3; by sequence model)
- Ectopseudomonas mendocina (strain ymp) (Pseudomonas mendocina): aroC, Chorismate synthase (A4XTH9; by sequence model)
- Edwardsiella ictaluri (strain 93-146): aroC, Chorismate synthase (C5BAF2; by sequence model)
- Endomicrobium trichonymphae: aroC, Chorismate synthase (B1GZT3; by sequence model)
- Enterobacter sp. (strain 638): aroC, Chorismate synthase (A4WCW2; by sequence model)
- Enterococcus faecalis (strain ATCC 700802 / V583): aroC, Chorismate synthase (Q834S2; by sequence model)
- Erwinia tasmaniensis (strain DSM 17950 / CFBP 7177 / CIP 109463 / NCPPB 4357 / Et1/99): aroC, Chorismate synthase (B2VIY1; by sequence model)
- Erythrobacter litoralis (strain HTCC2594): aroC, Chorismate synthase (Q2N810; by sequence model)
- Escherichia coli (strain 55989 / EAEC): aroC, Chorismate synthase (B7LBI3; by sequence model)
- Escherichia coli (strain ATCC 8739 / DSM 1576 / NBRC 3972 / NCIMB 8545 / WDCM 00012 / Crooks): aroC, Chorismate synthase (B1IXB6; by sequence model)
- Escherichia coli (strain K12 / DH10B): aroC, Chorismate synthase (B1X9K2; by sequence model)
- Escherichia coli (strain K12 / MC4100 / BW2952): aroC, Chorismate synthase (C4ZVM2; by sequence model)
- Escherichia coli (strain SE11): aroC, Chorismate synthase (B6I4X6; by sequence model)
- Escherichia coli (strain SMS-3-5 / SECEC): aroC, Chorismate synthase (B1LLT5; by sequence model)
